A biochemical reaction

[Equation]
3-Propylmalate + CoA <=> Pentanoyl-CoA + H2O + Glyoxylate

[Compounds]
* H2O (C00001, H2O)
* CoA (C00010, C21H36N7O16P3S)
* Glyoxylate (C00048, C2H2O3)
* Pentanoyl-CoA (C00888, C26H44N7O17P3S)
* 3-Propylmalate (C02123, C7H12O5)

[Substrate-product pairs]
* CoA / Pentanoyl-CoA (RC00004)
* Glyoxylate / 3-Propylmalate (RC00311)

[Pathways]
* Glyoxylate and dicarboxylate metabolism (map00630)

Name of this reaction: 3-propylmalate glyoxylate-lyase (CoA-pentanoylating)
KEGG reaction R03040

[Enzymes]
* 4.1.3.12 Transferred to (EC 2.3.3.12)

[Comment]
* possibly intermediate

[Cross-references]
* RHEA: 14460
